ZC3H13 (zinc finger CCCH-type containing 13)
Signalling relations curated in SPIKE. Organism: Homo sapiens.

Upstream: ATM regulates (effect not stated) ZC3H13 by phosphorylation [Matsuoka 2007, PMID 17525332]
Interacts with: YWHAZ [PMID 15161933]